MNXR205117: reaction in the MetaNetX namespace

Reaction: (6Z,9Z,12Z)-octadecatrienoyl-CoA (MNXM1104071) + sn-glycerol 3-phosphate (MNXM66) = 1-(6Z,9Z,12Z-Octadecatrienoyl)-Glycero-3-Phosphate (MNXM1560511) + CoA (MNXM727276)
Mass and charge balanced.
Compounds:
- (6Z,9Z,12Z)-octadecatrienoyl-CoA (MNXM1104071; chebi:57363), C39H60N7O17P3S, charge -4, SMILES CCCCC/C=C\C/C=C\C/C=C\CCCCC(=O)SCCNC(=O)CCNC(=O)[C@H](O)C(C)(C)COP(=O)([O-])OP(=O)([O-])OC[C@H]1O[C@@H](N2C=NC3=C2N=CN=C3N)[C@H](O)[C@@H]1OP(=O)([O-])[O-]
- sn-glycerol 3-phosphate (MNXM66; chebi:57597), C3H7O6P, charge -2, SMILES O=P([O-])([O-])OC[C@H](O)CO
- 1-(6Z,9Z,12Z-Octadecatrienoyl)-Glycero-3-Phosphate (MNXM1560511; vmhM:M00479), C21H35O7P, charge -2, SMILES CCCCCC=CCC=CCC=CCCCCC(=O)OCC(O)COP(=O)([O-])[O-]
- CoA (MNXM727276; chebi:57287), C21H32N7O16P3S, charge -4, SMILES CC(C)(COP(=O)([O-])OP(=O)([O-])OC[C@H]1O[C@@H](N2C=NC3=C2N=CN=C3N)[C@H](O)[C@@H]1OP(=O)([O-])[O-])[C@@H](O)C(=O)NCCC(=O)NCCS

The same reaction in each source database:
- VMH HMR_0535: gamma-linolenoyl-CoA(4-) + Glycerol 3-phosphate => Coenzyme A + 1-(6Z,9Z,12Z-Octadecatrienoyl)-Glycero-3-Phosphate
